The MRN complex and the DNA-damage response
MRN (MRE11-RAD50-NBS1) Complex in Human Cancer and Prognostic Implications in Colorectal Cancer. Yiling Situ, et al. Int J Mol Sci. 2019 Feb;20(4):816. PMC6413120, F1

The MRN complex and the DNA-damage response. (A) Domain structure of MRE11, RAD50 and NBS1 proteins. (B) Model of intermolecular interaction of the MRN complex within the DNA damage response (DDR) pathway, illustrating the initial steps of DDR including exogenous insult (lightning symbol) and the recruitment of MRN complex to the site of DSB by interactions with γ-H2AX (black arrow). See text for details. CXXC, zinc hook; FHA, Forkhead associated domain; BRCT, BRAC1 carboxyl terminus domain; γ-H2AX, the phosphorylated form of H2AX; PARP1, Poly [ADP-ribose] polymerase 1; MDC1, mediator of DNA Damage Checkpoint 1.

Automatic matches of the figure's words to Homo sapiens gene names (unchecked): RAD50, MRE11, ATM, PARP1, MDC1, BRCA1
